Senp8 (MGI:MGI:1918849)
Organism: Mus musculus
Type: Gene Ontology causal activity model

Annotated activities:
- Senp8 has cysteine-type peptidase activity [sequence orthology: PMID 12730221]
- Senp8 has deNEDDylase activity [sequence orthology: PMID 12730221]